RFPL4B (Homo sapiens): relations recorded in Comparative Toxicogenomics Database

RFPL4B is affected by N(alpha)-methyl-L-tryptophan [PMID 31054353]; N-methyl-4-phenylpyridinium [PMID 24810058]; Resveratrol [PMID 23557933]; benzo[a]pyrene [PMID 27901495].